A drug group

## Class
  Antineoplastic
  DG01918  Tyrosine kinase inhibitor
  DG01917  Receptor tyrosine kinase inhibitor

The drug group described above: FGFR inhibitor
KEGG drug group DG03208

## Members
  D10927  Erdafitinib (JAN/USAN/INN)  <JP/US>
  D11417  Pemigatinib (JAN/USAN/INN)  <JP/US>
  Infigratinib
  D11589  Infigratinib (USAN/INN)
  D11611  Infigratinib phosphate (USAN)
  D11725  Futibatinib (JAN/USAN/INN)  <JP/US>
  Tasurgratinib
  D12404  Tasurgratinib (INN)
  D12405  Tasurgratinib succinate (JAN)  <JP>
  Lirafugratinib
  D12455  Lirafugratinib (USAN)
  D12456  Lirafugratinib hydrochloride (USAN)
  D13029  Bemarituzumab (INN); Bemarituzumab (genetical recombination) (JAN)
